MNXR196443: reaction in the MetaNetX namespace

Reaction: (1R)-1,4,5,10-tetrahydrophenazine-1-carboxylate (MNXM1368518) + H(+) (MNXM1) + O2 (MNXM735438) = CO2 (MNXM13) + 5,10-dihydrophenazine (MNXM162459) + H2O2 (MNXM732620)
Mass and charge balanced.
Compounds:
- (1R)-1,4,5,10-tetrahydrophenazine-1-carboxylate (MNXM1368518; chebi:132005), C13H11N2O2, charge -1, SMILES O=C([O-])[C@@H]1C=CCC2=C1NC1=C(C=CC=C1)N2
- H(+) (MNXM1; mnx:PROTON), H, charge 1, SMILES [H+]
- O2 (MNXM735438; chebi:15379), O2, charge 0, SMILES O=O
- CO2 (MNXM13; chebi:16526), CO2, charge 0, SMILES O=C=O
- 5,10-dihydrophenazine (MNXM162459; chebi:132008), C12H10N2, charge 0, SMILES C1=CC=C2NC3=C(C=CC=C3)NC2=C1
- H2O2 (MNXM732620; chebi:16240), H2O2, charge 0, SMILES [H]OO[H]

The same reaction in each source database:
- KEGG R11572: (1R)-1,4,5,10-Tetrahydrophenazine-1-carboxylate + Oxygen <=> 5,10-Dihydrophenazine + Hydrogen peroxide + CO2
- MetaCyc RXN-17695: (1R)-1,4,5,10-tetrahydrophenazine-1-carboxylate + dioxygen + H+ => 5,10-dihydrophenazine + hydrogen peroxide + CO2
- Rhea 49960: (1R)-1,4,5,10-tetrahydrophenazine-1-carboxylate + O2 + H(+) = 5,10-dihydrophenazine + H2O2 + CO2
